Enzyme: carotenoid epsilon hydroxylase
EC 1.14.14.158
Class: Oxidoreductases > Acting on paired donors, with incorporation or reduction of molecular oxygen > With reduced flavin or flavoprotein as one donor, and incorporation of one atom of oxygen into the other donor
Systematic name: alpha-carotene,[reduced NADPH-hemoprotein reductase]:oxygen oxidoreductase (3-hydroxylating)
Also called: CYP97C1; LUT1; CYP97C; carotene epsilon-monooxygenase

Reaction:
(1) alpha-carotene + [reduced NADPH-hemoprotein reductase] + O2 = alpha-cryptoxanthin + [oxidized NADPH-hemoprotein reductase] + H2O
(2) zeinoxanthin + [reduced NADPH-hemoprotein reductase] + O2 = lutein + [oxidized NADPH-hemoprotein reductase] + H2O

Reactions in KEGG:
alpha-Carotene + [Reduced NADPH---hemoprotein reductase] + Oxygen <=> alpha-Cryptoxanthin + [Oxidized NADPH---hemoprotein reductase] + H2O (R07850)
Zeinoxanthin + [Reduced NADPH---hemoprotein reductase] + Oxygen <=> Lutein + [Oxidized NADPH---hemoprotein reductase] + H2O (R07531)

Substrates:
alpha-carotene; [reduced NADPH-hemoprotein reductase]; O2; zeinoxanthin

Products:
alpha-cryptoxanthin; [oxidized NADPH-hemoprotein reductase]; H2O; lutein

Pathways:
Carotenoid biosynthesis (map00906)
Metabolic pathways (map01100)
Biosynthesis of secondary metabolites (map01110)

Comment:
A cytochrome P-450 (heme-thiolate) protein.

Orthologs:
carotenoid epsilon hydroxylase (LUT1, CYP97C1, K09837): Arabidopsis LUT1

History:
EC 1.14.14.158 created 2011 as EC 1.14.99.45, transferred 2018 to EC 1.14.14.158

References:
Pogson B et al. Arabidopsis carotenoid mutants demonstrate that lutein is not essential for photosynthesis in higher plants. Plant Cell 8:1627-39 (1996) PMID:8837513
Tian L et al. The Arabidopsis LUT1 locus encodes a member of the cytochrome p450 family that is required for carotenoid epsilon-ring hydroxylation activity. Proc Natl Acad Sci U S A 101:402-7 (2004) PMID:14709673
Stigliani AL et al. Characterization of P450 carotenoid beta- and epsilon-hydroxylases of tomato and  transcriptional regulation of xanthophyll biosynthesis in root, leaf, petal and fruit. Plant Cell Physiol 52:851-65 (2011) PMID:21450689
Chang S et al. Cloning and Functional Characterization of the Maize (Zea mays L.) Carotenoid Epsilon Hydroxylase Gene. PLoS One 10:e0128758 (2015) PMID:26030746
Reddy CS et al. Molecular Cloning and Characterization of Carotenoid Pathway Genes and Carotenoid Content in Ixeris dentata var. albiflora. Molecules 22:E1449 (2017) PMID:28858245
